A KEGG ortholog group

Pathways:
* Lysosome (map04142)

Diseases:
* Charcot-Marie-Tooth disease (H00264)

This ortholog is lipopolysaccharide-induced tumor necrosis factor-alpha factor.
KEGG ortholog K19363
Symbol: LITAF

Genes in model organisms:
* Homo sapiens (human): LITAF
* Mus musculus (house mouse): Litaf
* Drosophila melanogaster (fruit fly): CG13510, CG13511, CG13516, CG30269, CG30273, CG4250, CG42565, CG42566
* Caenorhabditis elegans (nematode): F36G3.3, Y87G2A.19
* Arabidopsis thaliana (thale cress): GILP
* Rattus norvegicus (rat): Litaf
* Danio rerio (zebrafish): litaf, si:dkeyp-75b4.8
* Oryza sativa japonica (Japanese rice): 4329476

Cross-references:
* GO: 0050699

References:
* Eaton HE et al. SIMPLE/LITAF expression induces the translocation of the ubiquitin ligase itch towards the lysosomal compartments. PLoS One 6:e16873 (2011) doi:10.1371/journal.pone.0016873
* Lee SM et al. Charcot-Marie-Tooth disease-linked protein SIMPLE functions with the ESCRT machinery in endosomal trafficking. J Cell Biol 199:799-816 (2012) doi:10.1083/jcb.201204137
